Causal activity model. Organism: Danio rerio.

1. activity of etsrp [PMID 35276066]
   is causally upstream of or within regulation of vasculature development [PMID 35276066]

Gene products: etsrp

Model: Subintestinal vasculature progenitor differentiation enabled by etsrp Drer